farR regulon
Corynebacterium glutamicum ATCC 13032, Abasy Atlas

Regulator gene: cg3202

Repressed targets (10):
- argR (cg1585), arginine repressor ArgR: strong evidence
- argH (cg1588), argininosuccinate lyase: strong evidence
- argJ (cg1581), bifunctional ornithine acetyltransferase/N-acetylglutamate synthase: strong evidence
- farR (cg3202), GntR family transcriptional regulator: weak evidence
- gdh (cg2280), glutamate dehydrogenase: strong evidence
- argB (cg1582), acetylglutamate kinase: strong evidence
- argC (cg1580), N-acetyl-gamma-glutamyl-phosphate reductase: strong evidence
- argD (cg1583), acetylornithine aminotransferase: strong evidence
- argF (cg1584), ornithine carbamoyltransferase: strong evidence
- argG (cg1586), argininosuccinate synthase: strong evidence
